# The Alpha-Aminoxy Acid Channel (AAAC) Family (TC 1.D.156)

Transporter Classification Database family. Class 1: Channels/Pores; subclass 1.D: Non-Ribosomally Synthesized Channels.

The Alpha-Aminoxy Acid Channel (AAAC) Family Cyclic hexapeptide 2 (2) was prepared from linear hexapeptide 1 of alternating d- and l-alpha-aminoxy acids, and was found to adopt a C3 symmetric and bracelet-like conformation with consecutive eight-membered-ring hydrogen bonds (N-O turns) in nonpolar solvents, similar to that of valinomycin, a cyclodepsipeptide that binds cations selectively (Yang et al. 2002). However, 2 showed affinities for halide ions with selectivity following the order of Cl- > F- > Br-. The observed higher selectivity for Cl- (Ka = 11880/M) over F- (Ka = 30/M) in CD2Cl2 suggested that the selectivity of 2 for halide ions is mainly governed by the size complementarity rather than the hydrogen-bonding strength. Upon Cl- ion binding, the original bracelet-like conformation of 2 turned into a rather flat conformation with all six amide NHs pointing inward to form hydrogen bonds with Cl-.

Chemists have developed peptidomimetic foldamers, unnatural oligomeric molecules that fold into rigid and well-defined secondary structures, mimicking the structures and biological functions of these natural peptides. Li et al. 2008 designed peptidomimetic foldamers that give predictable, backbone-controlled secondary structures, irrespective of the nature of the side chains. α-aminoxy acid units were used to construct a synthetic Cl- channel that mediates the passage of Cl- ions across cell membranes (Li et al. 2008). Structural modifications of α-aminoxy peptides on both their intestinal absorption and their transport mechanisms have been reported (Ma et al. 2011). The use of cell-penetrating peptide foldamers as drug-delivery tools has been reviewed (Oba 2019).